Activation of cellular responses during ER stress
Endoplasmic Reticulum Stress in the β-Cell Pathogenesis of Type 2 Diabetes. Sung Hoon Back, et al. Exp Diabetes Res. 2012;2012:618396. PMC3170700, F1

Activation of cellular responses during ER stress. In the resting state, newly synthesized polypeptides are cotranslationally translocated from the ribosome to the inside of the ER, in which GRP78 (BiP) plays two very important roles. First, GRP78 interacts and stabilizes polypeptides entering the ER and facilitates their proper folding, assembly, and maturation. Second, GRP78 interacts with PERK, IRE1α, and ATF6α, making them stay monomeric and functionally inactive on the membrane. However, these interactions are sensitive to protein folding status and can be easily disrupted by accumulation of misfolded proteins in the ER, resulting in activation of several pathways for protecting cells from accumulation of misfolded proteins: UPR, ERAD, and pQC. The pQC pathway is characterized by substrate-specific inhibition of protein translocation during ER stress, resulting in efficient degradation of mistranslocated proteins in the cytosol. This pathway is physiologically important in terms of controlling protein quantity in damaged ER. Following dissociation of GRP78 from ER stress sensors under ER stress, cells activate the UPR pathways to transfer signals to the nucleus and cytosol. PERK and IRE1α are autophosphorylated and modify their downstream signaling molecules, eIF2α phosphorylation, and Xbp1 mRNA splicing, respectively. Phosphorylated eIF2α attenuates general protein translation in short. In addition, accumulation of phosphorylated eIF2α induces ATF4 expression. Together with ATF4, spliced XBP1 and cytosolic fragments of ATF6α (p50) transcriptionally activate various UPR genes involved in either adaptation or apoptosis during ER stress.

Text mining of the figure suggests these Homo sapiens genes: SELL, ATF6, EIF2A, ATF4
